A drug

## Properties
* Formula: C17H17FN4O. CH4SO3
* Exact mass: 408.1268
* Mol weight: 408.45

## Efficacy
* Anti-emetic, Serotonin 5-HT3 receptor antagonist

## Pathways of the targets
* Serotonergic synapse (hsa04726)

## Interactions
* Drug interaction

## Class
* Gastrointestinal agent
* DG01762  Antiemetic

This drug is Lurosetron mesylate (USAN).
KEGG drug D04821

## Classification
* Drug groups > Gastrointestinal agent > DG01762  Antiemetic
* Target-based classification of drugs > Ion channels > Ligand-gated ion channels > Serotonin > HTR3

## Cross-references
* CAS: 143486-90-2
* PubChem: 47206607
* LigandBox: D04821
